SREBF2: innate immunity interactions
Curated in InnateDB. Organism: Homo sapiens.

- Complex of 3 interactors (physical interaction; PLA2G6 dna). electrophoretic mobility shift assay, PMID 15450207
- MIR342 interacts with SREBF2 (transcriptional regulation; MIR342 rna, SREBF2 rna). enzymatic study, epithelial cell, embryonic kidney cell line, PMID 26938778
- Phosphorylation of SREBF2 by MAPK1 (phosphorylation; MAPK1 as enzyme, SREBF2 as enzyme target). protein kinase assay, PMID 14988395; protein kinase assay, PMID 10627507
- Phosphorylation of SREBF2 by MAPK3 (phosphorylation; MAPK3 as enzyme, SREBF2 as enzyme target). protein kinase assay, PMID 14988395; protein kinase assay, PMID 10627507
- SREBF2 interacts with MIR17HG (physical association; MIR17HG dna). chromatin immunoprecipitation assay, endothelial cell, umbilical vein endothelial cell line, PMID 25550450
- SREBF2 interacts with NPC1L1 (transcriptional regulation; NPC1L1 dna). chromatin immunoprecipitation assay, liver, PMID 20460578